A biochemical reaction

## Equation
trans,trans-Farnesyl diphosphate + 5 Isopentenyl diphosphate <=> all-trans-Octaprenyl diphosphate + 5 Diphosphate

## Compounds
Diphosphate (C00013, H4P2O7)
Isopentenyl diphosphate (C00129, C5H12O7P2)
trans,trans-Farnesyl diphosphate (C00448, C15H28O7P2)
all-trans-Octaprenyl diphosphate (C04146, C40H68O7P2)

## Substrate-product pairs
Isopentenyl diphosphate / all-trans-Octaprenyl diphosphate (RC00279)

## Pathways
Terpenoid backbone biosynthesis (map00900)
Biosynthesis of secondary metabolites (map01110)

Name of this reaction: (2E,6E)-farnesyl-diphosphate:isopentenyl-diphosphate farnesyltranstransferase (adding 5 isopentenyl units)
KEGG reaction R09248

## Enzymes
all-trans-octaprenyl-diphosphate synthase (EC 2.5.1.90)

## Orthologs
octaprenyl-diphosphate synthase (ispB, K02523): E. coli ispB

## Comment
5-step reaction (see R02061+R07475+R05613+R05612+R05611)

## Cross-references
RHEA: 27801
